Curated chemical-gene interactions, Comparative Toxicogenomics Database
Organism: Gallus gallus

Effects on cell and tissue processes:
- the compound inhibits the reaction [Microcystins results in increased cell death], in Enterocytes (PMID 1509499)

Compound: Deoxycholic Acid (MeSH D003840)
